Ortholog: inter-alpha-trypsin inhibitor heavy chain H5
KEGG ortholog K24515
Symbol: ITIH5

Functional classification
KEGG Orthology (KO) > Brite Hierarchies > Protein families: signaling and cellular processes > Domain-containing proteins not elsewhere classified
Domain-containing proteins not elsewhere classified > Von Willebrand domain-containing proteins > VWA domain-containing proteins

Genes in model organisms
Homo sapiens (human): ITIH5
Mus musculus (house mouse): Itih5
Rattus norvegicus (rat): Itih5
Danio rerio (zebrafish): itih5

References
Himmelfarb M et al. ITIH5, a novel member of the inter-alpha-trypsin inhibitor heavy chain family is downregulated in breast cancer. Cancer Lett 204:69-77 (2004) PMID:14744536
